RHEA:24935: imidazol-4-one + H2O = N-formimidoylglycine

Left side:
- imidazol-4-one [3,5-dihydro-4H-imidazol-4-one]: CHEBI:28470; formula C3H4N2O, charge 0; SMILES O=C1CN=CN1
- H2O [water]: CHEBI:15377; formula H2O, charge 0; SMILES O
Right side:
- N-formimidoylglycine [N-formimidoylglycine zwitterion]: CHEBI:58479; formula C3H6N2O2, charge 0; SMILES [NH2+]=CNCC(=O)[O-]
Reaction SMILES (left to right): O=C1CN=CN1.[H]O[H]>>[NH2+]=CNCC(=O)[O-]
Status: approved, chemically balanced.
Gene Ontology function: GO:0043804 imidazolone hydrolase activity
Cross-references: MetaCyc R63-RXN; KEGG R04026
Comment: The reaction can occur spontaneously. RHEA:24935 part of RHEA:33259

Literature: PMID:13367024, PMID:786256, PMID:8376322
